3-(Imidazol-4-yl)-2-oxopropyl phosphate
KEGG compound C01267
Also called: Imidazole-acetol phosphate

Properties:
  Formula: C6H9N2O5P
  Exact mass: 220.0249
  Mol weight: 220.12

Reactions:
  L-Histidinol phosphate + 2-Oxoglutarate <=> 3-(Imidazol-4-yl)-2-oxopropyl phosphate + L-Glutamate (R03243, EC 2.6.1.9)
  D-erythro-1-(Imidazol-4-yl)glycerol 3-phosphate <=> 3-(Imidazol-4-yl)-2-oxopropyl phosphate + H2O (R03457, EC 4.2.1.19)

Pathways:
  Histidine metabolism (map00340)
  Metabolic pathways (map01100)
  Biosynthesis of secondary metabolites (map01110)
  Biosynthesis of amino acids (map01230)

Modules:
  Histidine biosynthesis, PRPP => histidine (M00026)

Cross-references:
  PubChem: 4486
  KNApSAcK: C00007308
  NIKKAJI: J670.555C
